diethyl fumarate
Homo sapiens, Comparative Toxicogenomics Database, MeSH C035088

Diethyl fumarate results in increased cleavage of protein:
- CASP3, PARP1, SPTAN1 (PMID 21105742)
